EC 3.4.21.53, endopeptidase La (SABIO-RK enzyme)
Other names: ATP-dependent serine proteinase; lon proteinase; protease La; proteinase La; ATP-dependent lon proteinase; ATP-dependent protease La; Escherichia coli proteinase La; Escherichia coli serine proteinase La; gene lon protease; gene lon proteins; PIM1 protease; PIM1 proteinase; serine protease La
Class: Hydrolases > Acting on peptide bonds (peptide hydrolases) > Serine endopeptidases

Reactions measured:
- ATP + n Protein <-> ADP + Phosphate + (n-m) Protein + m Protein
- ATP + H2O <-> ADP + Phosphate